Caption: Mitochondria, as the “powerhouses” of the cell, drive OXPHOS through their double-membrane structure (permeable outer membrane and cristae-rich inner membrane) and matrix-residing enzyme systems (e.g., the TCA cycle and respiratory chain complexes), converting carbohydrates, lipids, and amino acids into ATP while participating in heme synthesis. Cellular metabolism, centered on the glucose, lipid, and amino acid pathways, maintains dynamic equilibrium via glycolysis, the TCA cycle, β-oxidation, and interconversion pathways (e.g., pyruvate→lipids, glycerol→gluconeogenesis), which is regulated by hormones such as insulin/glucagon. Calcium homeostasis relies on MAMs, which in AD exhibit MAM expansion (Sigma-1R/Fis1 ratio imbalance) and pathological transitions from calcium sparks to waves, causing calcium overload and protease-mediated cellular damage. Calcium signaling is triggered by VGCCs or ER release (IP3R/RyR), amplified via CICR, and terminated by PMCA, SERCA pumps, and calcium-binding proteins (e.g., calmodulin). Dysregulation of this system is linked to neurodegenerative and cardiovascular diseases. Together, these mechanisms reveal AD-associated dysregulation of the energy–metabolism–calcium signaling network, offering insights for targeted therapies
Paper: Three-dimensional interactive network: Mitochondrial-metabolic-calcium homeostasis driving Alzheimer’s disease. Tingting Liu, et al. Genes Dis. 2026 May;13(3). PMC12874427, F2
Pathway figure: Mitochondria, as the “powerhouses” of the cell, drive OXPHOS through their double-membrane structure (permeable outer membrane and cristae-rich inner membrane) and matrix-residing enzyme systems (e
